MNXR119746: reaction in the MetaNetX namespace

Reaction: 18-hydroxy candicinolide (MNXM147692) + 2 a reduced ferredoxin [iron-sulfur] cluster (MNXM169) + 2 H(+) (MNXM1) + O2 (MNXM735438) = 18-oxo candicinolide (MNXM147694) + 2 an oxidized ferredoxin [iron-sulfur] cluster (MNXM178) + 2 H2O (WATER)
Mass and charge balanced.
Compounds:
- 18-hydroxy candicinolide (MNXM147692; metacycM:CPD-17208), C53H75NO13, charge 0, SMILES CC1/C=C/C=C/C=C/C=C/C=C/C=C/C=C/C(O)CC2OC(O)(CC(O)CC(O)CCCC(=O)CCCC(=O)CC(=O)OC1C(C)CC(C)C(O)CC(=O)C1=CC=C(N)C=C1)CC(O)C2CO
- a reduced ferredoxin [iron-sulfur] cluster (MNXM169; metacycM:Reduced-ferredoxins), Fe2S2*8, charge 1, SMILES [*][*][Fe+2]1([*][*])[S-2][Fe+3]([*][*])([*][*])[S-2]1
- H(+) (MNXM1; mnx:PROTON), H, charge 1, SMILES [H+]
- O2 (MNXM735438; chebi:15379), O2, charge 0, SMILES O=O
- 18-oxo candicinolide (MNXM147694; metacycM:CPD-17209), C53H73NO13, charge 0, SMILES CC1/C=C/C=C/C=C/C=C/C=C/C=C/C=C/C(O)CC2OC(O)(CC(O)CC(O)CCCC(=O)CCCC(=O)CC(=O)OC1C(C)CC(C)C(O)CC(=O)C1=CC=C(N)C=C1)CC(O)C2C=O
- an oxidized ferredoxin [iron-sulfur] cluster (MNXM178; metacycM:Oxidized-ferredoxins), Fe2S2*8, charge 2, SMILES [*][*][Fe+3]1([*][*])[S-2][Fe+3]([*][*])([*][*])[S-2]1
- H2O (WATER; mnx:WATER), H2O, charge 0, SMILES [H]O[H]

The same reaction in each source database:
- MetaCyc RXN-15973: 18-hydroxy candicinolide + 2 a reduced ferredoxin [iron-sulfur] cluster + dioxygen + 2 H+ => 18-oxo candicinolide + 2 an oxidized ferredoxin [iron-sulfur] cluster + 2 H2O
